Pentose phosphate pathway in Brevibacillus brevis (strain 47 / JCM 6285 / NBRC 100599)

Class: Carbohydrate degradation

Sub-pathway: D-glyceraldehyde 3-phosphate and beta-D-fructose 6-phosphate from D-ribose 5-phosphate and D-xylulose 5-phosphate (non-oxidative stage)
Step 2 of 3: Transaldolase, gene tal (BBR47_54880), UniProt C0Z838, EC 2.2.1.2
  D-sedoheptulose 7-phosphate + D-glyceraldehyde 3-phosphate = D-erythrose 4-phosphate + beta-D-fructose 6-phosphate [RHEA:17053]
  Location: Cytoplasm
  Function: Transaldolase involved in the non-oxidative phase in the pentose phosphate pathway. Catalyzes the reversible conversion of sedoheptulose-7-phosphate and D-glyceraldehyde 3-phosphate into erythrose-4-phosphate and beta-D-fructose 6-phosphate. Transaldolase is important for the balance of metabolites in the pentose-phosphate pathway.
  Evidence for the pathway: by sequence model
